Drug group: Fendiline
KEGG drug group DG00332

## Class
- Cardiovascular agent
- DG01575 Calcium channel blocker
- DG01496 Calcium channel L type blocker
- DG01653 Antiarrhythmics
- DG01807 Phenylalkylamine derivative

## Members
- Fendiline (INN)  Fendiline hydrochloride
